# I(kappa)B(alpha)-NF(kappa)Bp50-NF(kappa)Bp65 complex

Organism: Homo sapiens

## Regulation
I-kappa-B kinase (IKK) complex activates (+) I(kappa)B(alpha)-NF(kappa)Bp50-NF(kappa)Bp65 complex
TRIKA2 protein kinase complex (TAK1, TAB1, TAB2) activates (+) I(kappa)B(alpha)-NF(kappa)Bp50-NF(kappa)Bp65 complex
I(kappa)B(alpha)-NF(kappa)Bp50-NF(kappa)Bp65 complex activates (+) NF-κB
I(kappa)B(alpha)-NF(kappa)Bp50-NF(kappa)Bp65 complex inhibits (-) Insulin receptor

## Subunits
Nuclear factor NF-kappa-B p105 subunit (NFKB1, UniProt P19838). NF-kappa-B is a pleiotropic transcription factor present in almost all cell types and is the endpoint of a series of signal transduction events that are initiated by a vast array of stimuli related to many biological processes such as inflammation, immunity, differentiation, cell growth, tumorigenesis and apoptosis. NF-kappa-B is a homo- or heterodimeric complex formed by the Rel-like domain-containing proteins RELA/p65, RELB, NFKB1/p105, NFKB1/p50, REL and NFKB2/p52 and the heterodimeric p65-p50 complex appears to be most abundant one. The dimers bind at kappa-B sites in the DNA of their target genes and the individual dimers have distinct preferences for different kappa-B sites that they can bind with distinguishable affinity and specificity. Different dimer combinations act as transcriptional activators or repressors, respectively. NF-kappa-B is controlled by various mechanisms of post-translational modification and subcellular compartmentalization as well as by interactions with other cofactors or corepressors. NF-kappa-B complexes are held in the cytoplasm in an inactive state complexed with members of the NF-kappa-B inhibitor (I-kappa-B) family. In a conventional activation pathway, I-kappa-B is phosphorylated by I-kappa-B kinases (IKKs) in response to different activators, subsequently degraded thus liberating the active NF-kappa-B complex which translocates to the nucleus. NF-kappa-B heterodimeric p65-p50 and RelB-p50 complexes are transcriptional activators. The NF-kappa-B p50-p50 homodimer is a transcriptional repressor, but can act as a transcriptional activator when associated with BCL3. NFKB1 appears to have dual functions such as cytoplasmic retention of attached NF-kappa-B proteins by p105 and generation of p50 by a cotranslational processing. The proteasome-mediated process ensures the production of both p50 and p105 and preserves their independent function, although processing of NFKB1/p105 also appears to occur post-translationally. p50 binds to the kappa-B consensus sequence 5'-GGRNNYYCC-3', located in the enhancer region of genes involved in immune response and acute phase reactions. In a complex with MAP3K8, NFKB1/p105 represses MAP3K8-induced MAPK signaling; active MAP3K8 is released by proteasome-dependent degradation of NFKB1/p105.
NF-kappa-B inhibitor alpha (NFKBIA, UniProt P25963)
Transcription factor p65 (RELA, UniProt Q04206). NF-kappa-B is a pleiotropic transcription factor present in almost all cell types and is the endpoint of a series of signal transduction events that are initiated by a vast array of stimuli related to many biological processes such as inflammation, immunity, differentiation, cell growth, tumorigenesis and apoptosis. NF-kappa-B is a homo- or heterodimeric complex formed by the Rel-like domain-containing proteins RELA/p65, RELB, NFKB1/p105, NFKB1/p50, REL and NFKB2/p52 and the heterodimeric p65-p50 complex appears to be most abundant one. The dimers bind at kappa-B sites in the DNA of their target genes and the individual dimers have distinct preferences for different kappa-B sites that they can bind with distinguishable affinity and specificity. Different dimer combinations act as transcriptional activators or repressors, respectively. NF-kappa-B is controlled by various mechanisms of post-translational modification and subcellular compartmentalization as well as by interactions with other cofactors or corepressors. NF-kappa-B complexes are held in the cytoplasm in an inactive state complexed with members of the NF-kappa-B inhibitor (I-kappa-B) family. In a conventional activation pathway, I-kappa-B is phosphorylated by I-kappa-B kinases (IKKs) in response to different activators, subsequently degraded thus liberating the active NF-kappa-B complex which translocates to the nucleus. NF-kappa-B heterodimeric p65-p50 and p65-c-Rel complexes are transcriptional activators. The NF-kappa-B p65-p65 complex appears to be involved in invasin-mediated activation of IL-8 expression. The inhibitory effect of I-kappa-B upon NF-kappa-B the cytoplasm is exerted primarily through the interaction with p65. p65 shows a weak DNA-binding site which could contribute directly to DNA binding in the NF-kappa-B complex. Associates with chromatin at the NF-kappa-B promoter region via association with DDX1. Essential for cytokine gene expression in T-cells (PubMed:15790681).